# FBLIM1
Type: protein
Organism: Homo sapiens
Identifier: Q8WUP2
Protein name: Filamin-binding LIM protein 1

Targets:
- FBLIM1 up-regulates the activity of FLNA by binding. PMID 24165133
- FBLIM1 up-regulates the activity of FLNB by binding. PMID 24165133
- FBLIM1 up-regulates the activity of FLNC by binding. PMID 24165133